Organism: Bos taurus (Bovine)

Sub-pathway: L-cysteine from L-homocysteine and L-serine
Step 2 of 2: Cystathionine gamma-lyase, gene CTH, UniProt Q58DW2, EC 4.4.1.1
  L,L-cystathionine + H2O = 2-oxobutanoate + L-cysteine + NH4(+) [RHEA:14005]
  Cofactors: pyridoxal 5'-phosphate
  Location: Cytoplasm

Pathway: L-cysteine biosynthesis (amino-acid biosynthesis) in Bos taurus (Bovine).
